Rethinking the biology of metastatic melanoma: a holistic approach
Rethinking the biology of metastatic melanoma: a holistic approach. Hendrik HLD Vandyck, et al. Cancer Metastasis Rev. 2021;40(2):603-624. PMC8213587, F3

Metabolic reprogramming and the Warburg effect in melanoma. A) Metabolism in normal melanocyte with depiction of glycolysis, TCA cycle and OXPHOS. Glucose enters the cytoplasm via GLUT-1 and undergoes glycolysis to pyruvate. After entering the mitochondrium, the enzyme PDH converts pyruvate to Ac-CoA, which is metabolized and burnt in the TCA-cycle and during OXPHOS. Anaerobic glycolysis results in less efficient ATP generation along with lactate production during hypoxia. Lactate can leave the cytoplasm via MCTs. B) The Warburg effect refers to the metabolic switch in highly proliferating cells. Somewhat counterintuitive, these cells prefer less efficient ATP generating glycolysis as main metabolic pathway despite the presence of oxygen (i.e., aerobic glycolysis). C) Warburg effect is exploited by rapidly proliferating melanoma cells when nutrients are abundant. This is mediated by multiple mechanisms that result in increased glucose uptake, accelerated glycolytic flux and decreased mitochondrial respiration. Glycolytic intermediate metabolites can be recycled and synthesized into macromolecules for synthesis of DNA, lipids and cellular proteins that are needed for proliferation. Adopted from []. Abbreviations: Ac-CoA, acetyl coenzyme A; ATP, adenosine triphosphate; GLUT, glucose transporter; HIF1α, hypoxia-inducible factor alpha; MCT, monocarboxylate transporter; PDH, pyruvate dehydrogenase; PDK; PDH kinase; ROS, reactive oxygen species; TCA, tricarboxylic acid

Automatic matches of the figure's words to Homo sapiens gene names (unchecked): NF1, NRAS, BRAF, MYC, MTOR, HIF1A, PTEN, IDH1, IDH2
Automatic matches of the figure's words to Mus musculus gene names (unchecked): Nras, Braf, Myc, Mtor, Hif1a, Pten, Idh1, Idh2
